MNXR162578: R Hydroxyacyl CoANADP oxidoreductase

Reaction: 3 Oxophenylhexanoyl CoA + NADPH = 3 Hydroxyphenylhexanoyl CoA + NADP(+)
Not balanced or not checked.
Compounds:
- 3 Oxophenylhexanoyl CoA (MNXM1091906; biggM:3ophxacoa)
- NADPH (MNXM738702; chebi:57783), C21H26N7O17P3, charge -4, SMILES NC(=O)C1=CN([C@@H]2O[C@H](COP(=O)([O-])OP(=O)([O-])OC[C@H]3O[C@@H](N4C=NC5=C4N=CN=C5N)[C@H](OP(=O)([O-])[O-])[C@@H]3O)[C@@H](O)[C@H]2O)C=CC1
- 3 Hydroxyphenylhexanoyl CoA (MNXM1092458; biggM:R_3hphxacoa)
- NADP(+) (MNXM5; chebi:58349), C21H25N7O17P3, charge -3, SMILES NC(=O)C1=CC=C[N+]([C@@H]2O[C@H](COP(=O)([O-])OP(=O)([O-])OC[C@H]3O[C@@H](N4C=NC5=C4N=CN=C5N)[C@H](OP(=O)([O-])[O-])[C@@H]3O)[C@@H](O)[C@H]2O)=C1

The same reaction in each source database:
- BiGG RHACOARP60 (R Hydroxyacyl CoANADP oxidoreductase): Nicotinamide adenine dinucleotide phosphate + 3 Hydroxyphenylhexanoyl CoA = H+ + Nicotinamide adenine dinucleotide phosphate - reduced + 3 Oxophenylhexanoyl CoA
